Schematic representation illustrates the molecular mechanism regulating MTNR1A, NEAT1 and AANAT gene expression in renal TECs
Therapeutic insights and molecular mechanism linking melatonin signaling and membranous nephropathy (Review). Yen-Sung Huang, et al. Biomed Rep. 2025 Aug;23(2). PMC12207060, F3

Schematic representation illustrates the molecular mechanism regulating MTNR1A, NEAT1 and AANAT gene expression in renal TECs. PITX1 transcriptionally upregulates MTNR1A expression, while c-Fos transcriptionally downregulates AANAT expression in the nucleus. AANAT is the rate-limiting factor for melatonin synthesis. Albumin treatment reduced the viability of TECs by decreasing PITX1 and increasing c-Fos. In the cytosol, hnRNPL binds to MTNR1A transcripts via CA-repeat elements, decreasing MTNR1A degradation by EXOSC10. Melatonin binding to MTNR1A triggers upregulation of HO-1 levels and downregulation of cAMP levels, phosphorylated CREB and PER2. Luzindole, an MTNR1A antagonist, decreased the MTNR1A-mediated signaling pathway. The long noncoding RNA NEAT1 is increased by melatonin and exhibits circadian rhythm in TECs through whole gene identification. Melatonin enhances clock-controlled NEAT1 expression in TECs by stabilizing the BMAL1 protein. Elevated clock-controlled NEAT1 may regulate circadian genes, including MKI67, by influencing H3K27Ac and H3K4me1 occupancy at enhancer regions of target genes. Genomic location of MTNR1A single nucleotide polymorphism rs374152717 (*), a donor splice site variant in intron 1 near exon 1. MTNR1A, melatonin receptor 1A; NEAT1, nuclear enriched abundant transcript 1; AANAT, aryl-alkyl-amine N-acetyltransferase; TECs, tubular epithelial cells; PITX1, pituitary homeobox-1; hnRNPL, heterogeneous nuclear ribonucleoprotein L; HO-1, heme oxygenase-1; cAMP, cyclic adenosine monophosphate; CREB, cAMP responsive element binding protein; EXOSC10, exosome component 10

Automatic matches of the figure's words to Homo sapiens gene names (unchecked): MTNR1A, BMAL1, PER2, EXOSC10, HNRNPL, PITX1, NEAT1, CLOCK, AANAT
